fatty acid β-oxidation IV (unsaturated, even number)

Source: MetaCyc pathway diagram

Processes:
1. a (3S)-3-hydroxyacyl-CoA => a (2E)-alk-2-enoyl-CoA + H2O
   catalysed by: multifunctional protein MFP II [glyoxysome]; SCEH [mitochondrion]; MFP a [peroxisome]; multifunctional protein MFP I [glyoxysome]; PBE [peroxisome]; multifunctional protein MFP III; FadB (inhibited by iodoacetamide, tris-hydrochloride); FadJ; peroxisomal fatty acid β-oxidation multifunctional protein AIM1
2. H2O + a (2E)-alk-2-enoyl-CoA <=> a (3R)-3-hydroxyacyl-CoA
   catalysed by: peroxisomal multifunctional enzyme type 2; DBP; D-specific enoyl-CoA hydratase [peroxisome]; very-long-chain 3-hydroxyacyl-CoA dehydratase; (R)-specific enoyl-CoA hydratase
3. a (3R)-3-hydroxyacyl-CoA <=> a (3S)-3-hydroxyacyl-CoA
   catalysed by: FadJ; multifunctional protein MFP I [glyoxysome]; multifunctional protein MFP II [glyoxysome]; MFP a [peroxisome]; multifunctional protein MFP III; FadB; FadB (inhibited by iodoacetamide, tris-hydrochloride)
4. a (2E)-alk-2-enoyl-CoA <=> a (3E)-alk-3-enoyl-CoA
   catalysed by: multifunctional protein MFP II [glyoxysome]; AT4G14440; AT1G65520; At4G14430; ECI2 [peroxisome]; Δ3-Δ2 -enoyl-CoA isomerase; MFP a [peroxisome]; multifunctional protein MFP III; delta-3, delta2-enoyl-CoA isomerase
5. a (3E)-alk-3-enoyl-CoA + H+ + NADP+ => a 2-trans-4-cis-dienoyl-CoA + NADPH
   catalysed by: 2,4-dienoyl-CoA reductase

Identifier: PWY-5138
